Smarca2 (MGI:MGI:99603)
GO-CAM causal activity model. Organism: Mus musculus.

Annotated activities:
- Smarca2 acts causally upstream of or within hematopoietic stem cell homeostasis [PMID 26880577]
- Smarca2 acts causally upstream of or within chromatin organization [PMID 11318604]
- Smarca2 acts causally upstream of or within aortic smooth muscle cell differentiation (occurs in aorta smooth muscle; results in acquisition of features of smooth muscle cell) [PMID 19342595]
- Smarca2 acts causally upstream of or within negative regulation of cell population proliferation [PMID 9843504]
- Smarca2 acts causally upstream of or within nucleosome assembly [PMID 11163203]
- Smarca2 has protein binding; input Actl6b [PMID 12368262]
- Smarca2 has protein binding; input Srebf1 [PMID 17074803]
Other statements:
- Smarca2 (located in nucleus) [PMID 9603422]
- Smarca2 (part of SWI/SNF complex) [PMID 11163203]
- Smarca2 (part of SWI/SNF superfamily-type complex (part of head)) [PMID 24335282]
- Smarca2 (part of SWI/SNF superfamily-type complex (part of heart)) [PMID 24335282]
- Smarca2 (part of SWI/SNF superfamily-type complex (part of trunk)) [PMID 24335282]
- Smarca2 (part of SWI/SNF superfamily-type complex) [PMID 12368262]
- Smarca2 (part of nBAF complex) [PMID 23785148]
- Smarca2 (part of npBAF complex) [PMID 23785148]